diazene
Tetranychus urticae, Comparative Toxicogenomics Database, MeSH C038867

Interactions in context:
- diazene promotes the reaction [gamma-Aminobutyric Acid results in increased activity of RDL protein] (PMID 22330756)
